Organism: Clostridium botulinum (strain Alaska E43 / Type E3)

Sub-pathway: sn-glycerol 3-phosphate from glycerol
Step 1 of 1: Glycerol kinase, gene glpK (CLH_0977), UniProt B2V358, EC 2.7.1.30
  glycerol + ATP = sn-glycerol 3-phosphate + ADP + H(+) [RHEA:21644]
  Regulation: Activated by phosphorylation and inhibited by fructose 1,6-bisphosphate (FBP).
  Evidence for the pathway: by sequence model

Pathway: glycerol degradation via glycerol kinase pathway (polyol metabolism) in Clostridium botulinum (strain Alaska E43 / Type E3).
